Sulfinpyrazone
Homo sapiens, Comparative Toxicogenomics Database, MeSH D013442

Sulfinpyrazone results in decreased activity of protein:
- ABCB11 (PMID 24014644)
- ABCC1 (PMID 15044619)
- ABCC2 (PMID 14569069)
- CYP2C8 (PMID 12464242)

Sulfinpyrazone results in increased activity of protein:
- CYP3A4, NR1I2 (PMID 12065438)

Sulfinpyrazone results in increased expression of protein:
- CYP2B6 (PMID 14977870)

Sulfinpyrazone results in increased expression of mRNA:
- CYP3A4 (PMID 10219967)

Interactions in context:
- Sulfinpyrazone inhibits the reaction [ABCB11 protein results in increased transport of Taurocholic Acid] (PMID 24014644)
- Sulfinpyrazone inhibits the reaction [CYP2C9 protein affects the metabolism of Diclofenac] (PMID 16081671)
- Sulfinpyrazone inhibits the reaction [GSTM1 protein results in decreased susceptibility to Vincristine] (PMID 15044619)
- Sulfinpyrazone inhibits the reaction [GSTP1 protein results in decreased susceptibility to Etoposide] (PMID 15999103)
- Sulfinpyrazone binds to and results in increased activity of NR1I2 protein (PMID 14977870)
- Sulfinpyrazone inhibits the reaction [SLC22A12 protein results in increased uptake of Uric Acid] (PMID 21272127)

Effects on cell and tissue processes:
- Sulfinpyrazone inhibits the reaction [[sodium arsenite results in increased L-ascorbic acid transmembrane transport] which results in increased import of Ascorbic Acid], in U937 Cells (PMID 31647942)
- Sulfinpyrazone inhibits the reaction [Oxprenolol results in decreased regulation of blood pressure], in Blood Vessels (PMID 3519237)
